Phosphoadenosine Phosphosulfate
Homo sapiens, Comparative Toxicogenomics Database, MeSH D010724

Phosphoadenosine Phosphosulfate results in decreased activity of protein:
- P2RY1 (PMID 22273509)

Interactions in context:
- [NADP co-treated with Uridine Diphosphate Glucuronic Acid co-treated with Phosphoadenosine Phosphosulfate] promotes the reaction [[Enzymes and Coenzymes results in increased metabolism of diosbulbin B] inhibits the reaction [ABCB11 protein results in increased transport of Taurodeoxycholic Acid]] (PMID 35101544)
- [NADP co-treated with Uridine Diphosphate Glucuronic Acid co-treated with Phosphoadenosine Phosphosulfate] promotes the reaction [[Enzymes and Coenzymes results in increased metabolism of saikogenin A analog] inhibits the reaction [ABCB11 protein results in increased transport of Taurodeoxycholic Acid]] (PMID 35101544)
- [NADP co-treated with Uridine Diphosphate Glucuronic Acid co-treated with Phosphoadenosine Phosphosulfate] promotes the reaction [[Enzymes and Coenzymes results in increased metabolism of saikogenin A] inhibits the reaction [ABCB11 protein results in increased transport of Taurodeoxycholic Acid]] (PMID 35101544)
- [NAT2 protein co-treated with Acetyl Coenzyme A] promotes the reaction [[SULT1A2 protein co-treated with Phosphoadenosine Phosphosulfate] results in increased activity of and results in increased reduction of 3-nitrobenzanthrone] (PMID 20545351)
- [NQO1 protein co-treated with NADP co-treated with Phosphoadenosine Phosphosulfate co-treated with SULT1A1 protein] results in increased activity of and results in increased reduction of 3-nitrobenzanthrone (PMID 20545351)
- 2,2',3,4,4',5',6-heptabromodiphenyl ether inhibits the reaction [[Estradiol co-treated with Phosphoadenosine Phosphosulfate] results in increased activity of SULT1A1 protein] (PMID 16601080)
- 2,2',4,4'-tetrabromodiphenyl ether inhibits the reaction [[Estradiol co-treated with Phosphoadenosine Phosphosulfate] results in increased activity of SULT1A1 protein] (PMID 16601080)
- Halogenated Diphenyl Ethers analog inhibits the reaction [[Estradiol co-treated with Phosphoadenosine Phosphosulfate] results in increased activity of SULT1A1 protein] (PMID 16601080)
- pentabrominated diphenyl ether 100 inhibits the reaction [[Estradiol co-treated with Phosphoadenosine Phosphosulfate] results in increased activity of SULT1A1 protein] (PMID 16601080)
- Pentachlorophenol inhibits the reaction [[Estradiol co-treated with Phosphoadenosine Phosphosulfate] results in increased activity of SULT1A1 protein] (PMID 16601080)
- SULT1A1 protein results in increased sulfation of Phosphoadenosine Phosphosulfate (PMID 11425650)
- tetrabromobisphenol A inhibits the reaction [[Estradiol co-treated with Phosphoadenosine Phosphosulfate] results in increased activity of SULT1A1 protein] (PMID 16601080)
- tribromodiphenyl ether 28 inhibits the reaction [[Estradiol co-treated with Phosphoadenosine Phosphosulfate] results in increased activity of SULT1A1 protein] (PMID 16601080)
- SULT1A3 protein results in increased sulfation of Phosphoadenosine Phosphosulfate (PMID 11425650)
- Celecoxib affects the reaction [[Phosphoadenosine Phosphosulfate co-treated with SULT2A1 protein] affects the sulfation of Ethinyl Estradiol] (PMID 15483193)
- [Phosphoadenosine Phosphosulfate co-treated with SULT2A1 protein] affects the sulfation of Ethinyl Estradiol (PMID 15483193)
- SULT2A1 protein affects the metabolism of [Phosphoadenosine Phosphosulfate co-treated with Ethinyl Estradiol] (PMID 15483193)

Effects on cell and tissue processes:
- Phosphoadenosine Phosphosulfate inhibits the reaction [Adenosine Diphosphate results in increased positive regulation of peptidyl-tyrosine phosphorylation], in Blood Platelets, Cells, Cultured (PMID 22273509)
- Phosphoadenosine Phosphosulfate inhibits the reaction [[Adenosine Diphosphate results in increased positive regulation of peptidyl-tyrosine phosphorylation] which results in increased phosphorylation of EPHA4 protein modified form], in Blood Platelets, Cells, Cultured (PMID 22273509)
- Phosphoadenosine Phosphosulfate inhibits the reaction [[Adenosine Diphosphate results in increased positive regulation of peptidyl-tyrosine phosphorylation] which results in increased phosphorylation of EPHB1 protein modified form], in Blood Platelets, Cells, Cultured (PMID 22273509)
- [[Aroclors co-treated with Glutathione co-treated with Uridine Diphosphate Glucuronic Acid co-treated with Phosphoadenosine Phosphosulfate] results in increased xenobiotic metabolic process] inhibits the reaction [4-cumylphenol inhibits the reaction [Stanozolol binds to and results in increased activity of AR protein]], in Bone and Bones, Cell Line, Tumor (PMID 29162470)
- [[Aroclors co-treated with Glutathione co-treated with Uridine Diphosphate Glucuronic Acid co-treated with Phosphoadenosine Phosphosulfate] results in increased xenobiotic metabolic process] inhibits the reaction [4-tert-octylphenol binds to and results in increased activity of ESR1 protein], in Bone and Bones, Cell Line, Tumor (PMID 29162470)
- [[Aroclors co-treated with Glutathione co-treated with Uridine Diphosphate Glucuronic Acid co-treated with Phosphoadenosine Phosphosulfate] results in increased xenobiotic metabolic process] inhibits the reaction [4-tert-octylphenol inhibits the reaction [Stanozolol binds to and results in increased activity of AR protein]], in Bone and Bones, Cell Line, Tumor (PMID 29162470)
- [[Aroclors co-treated with Glutathione co-treated with Uridine Diphosphate Glucuronic Acid co-treated with Phosphoadenosine Phosphosulfate] results in increased xenobiotic metabolic process] inhibits the reaction [Aroclors promotes the reaction [Methoxychlor binds to and results in increased activity of ESR1 protein]], in Bone and Bones, Cell Line, Tumor (PMID 29162470)
- [[Aroclors co-treated with Glutathione co-treated with Uridine Diphosphate Glucuronic Acid co-treated with Phosphoadenosine Phosphosulfate] results in increased xenobiotic metabolic process] inhibits the reaction [Aroclors promotes the reaction [Methoxychlor inhibits the reaction [Stanozolol binds to and results in increased activity of AR protein]]], in Bone and Bones, Cell Line, Tumor (PMID 29162470)
- [[Aroclors co-treated with Glutathione co-treated with Uridine Diphosphate Glucuronic Acid co-treated with Phosphoadenosine Phosphosulfate] results in increased xenobiotic metabolic process] inhibits the reaction [Aroclors promotes the reaction [Norethynodrel binds to and results in increased activity of ESR1 protein]], in Bone and Bones, Cell Line, Tumor (PMID 29162470)
- [[Aroclors co-treated with Glutathione co-treated with Uridine Diphosphate Glucuronic Acid co-treated with Phosphoadenosine Phosphosulfate] results in increased xenobiotic metabolic process] inhibits the reaction [Aroclors results in increased susceptibility to Flutamide], in Bone and Bones, Cell Line, Tumor (PMID 29162470)
- [[Aroclors co-treated with Glutathione co-treated with Uridine Diphosphate Glucuronic Acid co-treated with Phosphoadenosine Phosphosulfate] results in increased xenobiotic metabolic process] inhibits the reaction [[Aroclors results in increased susceptibility to Flutamide] which results in increased activity of ESR1 protein], in Bone and Bones, Cell Line, Tumor (PMID 29162470)
- [[Aroclors co-treated with Glutathione co-treated with Uridine Diphosphate Glucuronic Acid co-treated with Phosphoadenosine Phosphosulfate] results in increased xenobiotic metabolic process] inhibits the reaction [Aroclors results in increased susceptibility to Ketoconazole], in Bone and Bones, Cell Line, Tumor (PMID 29162470)
- [[Aroclors co-treated with Glutathione co-treated with Uridine Diphosphate Glucuronic Acid co-treated with Phosphoadenosine Phosphosulfate] results in increased xenobiotic metabolic process] inhibits the reaction [[Aroclors results in increased susceptibility to Ketoconazole] which results in increased activity of ESR1 protein], in Bone and Bones, Cell Line, Tumor (PMID 29162470)
- [[Aroclors co-treated with Glutathione co-treated with Uridine Diphosphate Glucuronic Acid co-treated with Phosphoadenosine Phosphosulfate] results in increased xenobiotic metabolic process] inhibits the reaction [Aroclors results in increased susceptibility to Linuron], in Bone and Bones, Cell Line, Tumor (PMID 29162470)
- [[Aroclors co-treated with Glutathione co-treated with Uridine Diphosphate Glucuronic Acid co-treated with Phosphoadenosine Phosphosulfate] results in increased xenobiotic metabolic process] inhibits the reaction [[Aroclors results in increased susceptibility to Linuron] which results in increased activity of ESR1 protein], in Bone and Bones, Cell Line, Tumor (PMID 29162470)
- [[Aroclors co-treated with Glutathione co-treated with Uridine Diphosphate Glucuronic Acid co-treated with Phosphoadenosine Phosphosulfate] results in increased xenobiotic metabolic process] inhibits the reaction [Aroclors results in increased susceptibility to Spironolactone], in Bone and Bones, Cell Line, Tumor (PMID 29162470)
- [[Aroclors co-treated with Glutathione co-treated with Uridine Diphosphate Glucuronic Acid co-treated with Phosphoadenosine Phosphosulfate] results in increased xenobiotic metabolic process] inhibits the reaction [[Aroclors results in increased susceptibility to Spironolactone] which results in increased activity of ESR1 protein], in Bone and Bones, Cell Line, Tumor (PMID 29162470)
- [[Aroclors co-treated with Glutathione co-treated with Uridine Diphosphate Glucuronic Acid co-treated with Phosphoadenosine Phosphosulfate] results in increased xenobiotic metabolic process] inhibits the reaction [Aroclors results in increased susceptibility to vinclozolin], in Bone and Bones, Cell Line, Tumor (PMID 29162470)
- [[Aroclors co-treated with Glutathione co-treated with Uridine Diphosphate Glucuronic Acid co-treated with Phosphoadenosine Phosphosulfate] results in increased xenobiotic metabolic process] inhibits the reaction [[Aroclors results in increased susceptibility to vinclozolin] which results in increased activity of ESR1 protein], in Bone and Bones, Cell Line, Tumor (PMID 29162470)
- [[Aroclors co-treated with Glutathione co-treated with Uridine Diphosphate Glucuronic Acid co-treated with Phosphoadenosine Phosphosulfate] results in increased xenobiotic metabolic process] inhibits the reaction [bisphenol A binds to and results in increased activity of ESR1 protein], in Bone and Bones, Cell Line, Tumor (PMID 29162470)
- [[Aroclors co-treated with Glutathione co-treated with Uridine Diphosphate Glucuronic Acid co-treated with Phosphoadenosine Phosphosulfate] results in increased xenobiotic metabolic process] inhibits the reaction [bisphenol A inhibits the reaction [Stanozolol binds to and results in increased activity of AR protein]], in Bone and Bones, Cell Line, Tumor (PMID 29162470)
- [[Aroclors co-treated with Glutathione co-treated with Uridine Diphosphate Glucuronic Acid co-treated with Phosphoadenosine Phosphosulfate] results in increased xenobiotic metabolic process] inhibits the reaction [Estradiol binds to and results in increased activity of ESR1 protein], in Bone and Bones, Cell Line, Tumor (PMID 29162470)
- [[Aroclors co-treated with Glutathione co-treated with Uridine Diphosphate Glucuronic Acid co-treated with Phosphoadenosine Phosphosulfate] results in increased xenobiotic metabolic process] inhibits the reaction [Genistein binds to and results in increased activity of ESR1 protein], in Bone and Bones, Cell Line, Tumor (PMID 29162470)
- [[Aroclors co-treated with Glutathione co-treated with Uridine Diphosphate Glucuronic Acid co-treated with Phosphoadenosine Phosphosulfate] results in increased xenobiotic metabolic process] inhibits the reaction [Hexestrol binds to and results in increased activity of ESR1 protein], in Bone and Bones, Cell Line, Tumor (PMID 29162470)
- [[Aroclors co-treated with Glutathione co-treated with Uridine Diphosphate Glucuronic Acid co-treated with Phosphoadenosine Phosphosulfate] results in increased xenobiotic metabolic process] inhibits the reaction [kaempferol binds to and results in increased activity of ESR1 protein], in Bone and Bones, Cell Line, Tumor (PMID 29162470)
- [[Aroclors co-treated with Glutathione co-treated with Uridine Diphosphate Glucuronic Acid co-treated with Phosphoadenosine Phosphosulfate] results in increased xenobiotic metabolic process] promotes the reaction [Aroclors inhibits the reaction [4-cumylphenol binds to and results in increased activity of ESR1 protein]], in Bone and Bones, Cell Line, Tumor (PMID 29162470)
- [[Aroclors co-treated with Glutathione co-treated with Uridine Diphosphate Glucuronic Acid co-treated with Phosphoadenosine Phosphosulfate] results in increased xenobiotic metabolic process] promotes the reaction [Aroclors inhibits the reaction [4-tert-octylphenol binds to and results in increased activity of ESR1 protein]], in Bone and Bones, Cell Line, Tumor (PMID 29162470)
- [[Aroclors co-treated with Glutathione co-treated with Uridine Diphosphate Glucuronic Acid co-treated with Phosphoadenosine Phosphosulfate] results in increased xenobiotic metabolic process] promotes the reaction [Aroclors inhibits the reaction [butylbenzyl phthalate binds to and results in increased activity of ESR1 protein]], in Bone and Bones, Cell Line, Tumor (PMID 29162470)
- [[Aroclors co-treated with Glutathione co-treated with Uridine Diphosphate Glucuronic Acid co-treated with Phosphoadenosine Phosphosulfate] results in increased xenobiotic metabolic process] promotes the reaction [Aroclors inhibits the reaction [ethyl-p-hydroxybenzoate binds to and results in increased activity of ESR1 protein]], in Bone and Bones, Cell Line, Tumor (PMID 29162470)
- [[Aroclors co-treated with Glutathione co-treated with Uridine Diphosphate Glucuronic Acid co-treated with Phosphoadenosine Phosphosulfate] results in increased xenobiotic metabolic process] promotes the reaction [Aroclors inhibits the reaction [Testosterone inhibits the reaction [Stanozolol binds to and results in increased activity of ESR1 protein]]], in Bone and Bones, Cell Line, Tumor (PMID 29162470)
